INSIG1 (Homo sapiens): relations recorded in Comparative Toxicogenomics Database
This database curates links between chemicals and genes. Its gene-to-gene pairs are inferred by rule, often only because both genes are linked to the same chemical, so the cited papers may not show a direct effect.

INSIG1 has its expression controlled by AR [PMID 16751804]; INSIG1-DT [PMID 33656867]; NAT10 [PMID 35877022]; NOG [PMID 27188386]; PIK3CA [PMID 20453058]; TP53 [PMID 26512780].
INSIG1 is affected by (-)-epigallocatechin 3-gallate [PMID 22079256]; 1-naphthyl isothiocyanate [PMID 27344345]; 17alpha-ethynylestradiol [PMID 18936297, 20170705, 26865667, 29458080]; 17beta-estradiol [PMID 19167446, 21826169]; 17beta-hydroxy-17-methylestra-4,9,11-trien-3-one [PMID 16751804]; 17beta-hydroxy-5alpha-androstan-3-one [PMID 29458080, 29581250]; 2,2',4,4'-Tetrabromodiphenyl ether [PMID 30294300, 31173147]; 2,3,7,8-tetrachlorodibenzodioxine [PMID 12377990, 16704738, 19770486, 20558275, 21998131, 32109520 and 1 more]; 2-methylcholine [PMID 21179406]; 3,3',4,4',5-pentachlorobiphenyl [PMID 23146750, 23196670, 29216392]; 5-aza-2'-deoxycytidine [PMID 19194470]; 5-fluorouracil [PMID 17039268]; 8-Br-cAMP [PMID 22079614]; Archazolid B [PMID 25218289]; Arsenic Trioxide [PMID 15894607]; CH-223191 [PMID 29704546]; Copper [PMID 20971185, 24690739]; Enterolactone [PMID 19167446]; GW 3965 [PMID 31437187]; GW 7647 [PMID 31437187]; Ganoderic acid A [PMID 29852127]; Lactic Acid [PMID 30851411]; N-Nitrosopyrrolidine [PMID 32234424]; Nicotine [PMID 23416264]; O-methyleugenol [PMID 32234424].
INSIG1 is affected by Polystyrenes [PMID 25102311]; Resveratrol [PMID 19167446]; Rosiglitazone [PMID 25572481]; S-(1,2-dichlorovinyl)-L-cysteine [PMID 35811015]; SC560 [PMID 14633654]; T-2 toxin [PMID 34581912]; Vanadium [PMID 19000753]; Zinc deficiency [PMID 18593933]; acetylsalicylic acid [PMID 12800193, 15928584]; acrylamide [PMID 32763439]; aflatoxin B1 [PMID 19770486, 20106945, 23630614, 27153756, 32234424]; all-trans-retinoic acid [PMID 15894607, 33167477]; amphotericin B [PMID 28534445]; antimycin A [PMID 33512557]; aristolochic acid A [PMID 33212167]; avobenzone [PMID 31016361]; azoxystrobin [PMID 33512557]; beauvericin [PMID 29203277]; benzo[a]pyrene [PMID 32234424]; benzo[a]pyrene diol epoxide I [PMID 20382639]; bisphenol A [PMID 12075121, 20170705, 21786754, 21826169, 21932408, 23557687 and 8 more]; butan-1-ol [PMID 29432896]; butyric acid [PMID 12800193, 34581912]; cadmium dichloride [PMID 19010381, 25596134]; cadmium sulfate [PMID 18654764].
INSIG1 is affected by calcitriol [PMID 21592394]; carbamazepine [PMID 25979313]; carmustine [PMID 15980968]; celastrol [PMID 17010675]; chloroacetaldehyde [PMID 25596134]; chromium(6+) [PMID 30690063]; cidofovir anhydrous [PMID 25596134]; cinnamaldehyde [PMID 17178418]; cisplatin [PMID 21858171, 27392435, 27594783]; cobalt dichloride [PMID 18654764, 19376846, 24386269]; colforsin daropate hydrochloride [PMID 16751804]; copper(II) oxide [PMID 22077320]; copper(II) sulfate [PMID 19549813]; coumestrol [PMID 19167446]; crizotinib [PMID 23707608]; cyclosporin A [PMID 20106945, 25596134, 27344345, 27989131, 33631201]; cylindrospermopsin [PMID 24921660]; dioxygen [PMID 25596134]; disulfiram [PMID 24690739]; dorsomorphin [PMID 27188386]; doxorubicin [PMID 29803840]; entinostat [PMID 27188386]; ethanol [PMID 29432896]; ethyl methanesulfonate [PMID 23649840]; fenofibrate [PMID 25572481].
INSIG1 is affected by fluoxetine [PMID 21852994, 37386098]; folic acid [PMID 11723236]; formaldehyde [PMID 23649840]; gedunin [PMID 17010675]; gemcitabine [PMID 17039268]; genistein [PMID 18847459, 26865667, 28988043]; hydrogen peroxide [PMID 18032389, 34581912]; ibuprofen [PMID 25596134]; irinotecan [PMID 18927307]; iron dichloride [PMID 35984750]; isobutanol [PMID 29432896]; isoflavones [PMID 16365062, 17374662]; isoquercitrin [PMID 18032389]; isotretinoin [PMID 20436886]; lead(II) chloride [PMID 18654764]; linalool [PMID 21944868]; lipopolysaccharide [PMID 35811015]; lovastatin [PMID 19260826]; mercury dibromide [PMID 26272509, 27188386]; methyl methanesulfonate [PMID 23649840, 26011545]; methylarsonous acid [PMID 23876855]; methylmercury chloride [PMID 19465457, 27188386]; nickel atom [PMID 23195993, 24768652]; oxaliplatin [PMID 16510598]; p-chloromercuribenzoic acid [PMID 26272509, 27188386].
INSIG1 is affected by paracetamol [PMID 29067470, 30723492]; perfluorononanoic acid [PMID 32588087]; perfluorooctane-1-sulfonic acid [PMID 19162173, 32588087, 36864359]; phenylmercury acetate [PMID 26272509, 27188386]; piroxicam [PMID 21858171]; potassium chromate [PMID 22079256, 22714537]; progesterone [PMID 18070364, 23012394]; propiconazole [PMID 30989312]; raloxifene hydrochloride [PMID 16497877]; sarin [PMID 19522546]; silicon dioxide [PMID 23806026, 25351596]; sirolimus [PMID 25307878]; sodium arsenite [PMID 12679051, 16966095, 28595984, 29361514, 34032870]; sulindac sulfide [PMID 12734198]; sunitinib [PMID 31533062]; tebuconazole [PMID 30458266, 30989312]; tebufenpyrad [PMID 33512557]; temozolomide [PMID 31758290]; tert-butyl hydroperoxide [PMID 15336504]; testosterone [PMID 21592394]; tetrachloroethene [PMID 16010555]; thapsigargin [PMID 22378314, 29453283]; thimerosal [PMID 27188386]; trichostatin A [PMID 28542535]; troglitazone [PMID 25572481].
INSIG1 is affected by tunicamycin [PMID 22378314, 29453283]; uranium atom [PMID 15672453]; valproic acid [PMID 17292431, 22045034, 23179753, 25192806, 25979313, 27188386 and 2 more]; vandetanib [PMID 16052530]; vanillin [PMID 17178418]; vorinostat [PMID 27188386]; zoledronic acid [PMID 24714768, 25596134].